Type: protein
Organism: Homo sapiens

Targets:
[this protein] up-regulates the activity of SRSF1 by phosphorylation. PMID 8617202
[this protein] up-regulates the activity of USP13 by phosphorylation at Tyr708. PMID 32453420

Regulator: CLK3
Identifier: P49761
Protein name: Dual specificity protein kinase CLK3